Organism: multiple species (generic pathway)

Steps (the source gives no order; links and order are inferred where one step's product is used by another):

(1) Heterodimer association
Equation: TFIIFalpha + TFIIFbeta -> TFIIF
Where:
  TFIIFalpha: family of Homo sapiens GTF2F1; Bos taurus GTF2F1; Drosophila melanogaster TfIIFalpha; Mus musculus Gtf2f1; Pan troglodytes GTF2F1
  TFIIFbeta: family of Homo sapiens GTF2F2; Bos taurus GTF2F2; Drosophila melanogaster TfIIFbeta; Macaca mulatta GTF2F2; Monodelphis domestica GTF2F2; Mus musculus Gtf2f2; Pan troglodytes GTF2F2; Rattus norvegicus Gtf2f2; Saccharomyces cerevisiae S288C TFG2; Schizosaccharomyces pombe 972h- tfg2
  TFIIF: family of Schizosaccharomyces pombe 972h- fcp1
Followed by: step 2

(2) Heterodimer association
Equation: RNA Polymerase II + TFIIF -> Complex (TFIIF/RNA Polymerase II)
Where:
  RNA Polymerase II: family of Homo sapiens POLR2F, POLR2C, POLR2H; Anopheles gambiae 1278625, 1280317, 1279496; Arabidopsis thaliana NRPB5A, NRPE5C, NRPE5A, NRPB5L1, NRPB3, NRPD5B, At3g16680, NRPB4; Bos taurus POLR2F, POLR2H, POLR2C; Caenorhabditis elegans rpb-8, rpb-5; Canis lupus familiaris POLR2C; Danio rerio polr2c, polr2ea, polr2h; Drosophila melanogaster Polr2E, Polr2F, Polr2C, Polr2H; Gallus gallus POLR2C, POLR2E; Macaca mulatta POLR2E, POLR2C; Monodelphis domestica F7GF94, LOC130455929; Mus musculus Polr2h, Polr2f, Polr2e; Neurospora crassa OR74A NCU01515, NCU05305, NCU08030; Ornithorhynchus anatinus POLR2F, POLR2H; Pan troglodytes POLR2C, POLR2E; Plasmodium falciparum 3D7 PF3D7_0205500; Rattus norvegicus Polr2e, Polr2h, Polr2f; Saccharomyces cerevisiae S288C RPB3; Schizosaccharomyces pombe 972h- rpb5, rpb4, rpb3, rpb8; Xenopus tropicalis polr2f
  Complex (TFIIF/RNA Polymerase II) = complex of RNA Polymerase II, TFIIF
Followed by: step 5

(3) Heterodimer association
Equation: TBP + TBP-associated factors -> Complex (TBP/TBP-associated factors)
Where:
  TBP: family of Homo sapiens TBPL1; Arabidopsis thaliana TAF6; Bos taurus TBPL1; Canis lupus familiaris PSMC3IP; Gallus gallus TBPL1; Macaca mulatta PSMC3IP; Monodelphis domestica TBPL1; Mus musculus Tbpl1; Oryza sativa Japonica Group Os01g0510800; Pan troglodytes TBPL1; Xenopus tropicalis tbpl1
  TBP-associated factors: family of Homo sapiens TAF4, TAF11, TAF7, TAF1C, TAF9B, TAF6, TAF9, TAF8, TAF12, TAF2; Anopheles gambiae AGAP005731, 1273770, AGAP010493; Arabidopsis thaliana At5g15570, TAF9, TAF2, At3g02160, TAF6B, TAF8, TAF6; Bos taurus TAF8, TAF7, TAF6, TAF2, TAF9, TAF12, TAF11; Caenorhabditis elegans taf-8, taf-7.2; Canis lupus familiaris TAF2, TAF8, TAF6, TAF12, TAF11; Danio rerio taf7, taf8; Drosophila melanogaster Taf2, Taf4, Taf7, Taf8, Taf12, sa, mia, Taf6, Taf9, Taf11; Gallus gallus TAF8; Macaca mulatta TAF1C, TAF4, TAF6, TAF2, F7HPQ7, F7HPQ9, TAF11; Monodelphis domestica F7FZ67; Mus musculus Taf8, Taf11, Taf2, Taf7l, Taf12, Taf6, Taf7, Taf9b, Taf1c; Oryza sativa Japonica Group Os01g0510800; Pan troglodytes TAF6, TAF2, TAF1C, TAF11, TAF9B, TAF4; Rattus norvegicus Taf6, Taf9b, Taf2, Taf8, Taf11, Taf7, Taf9; Saccharomyces cerevisiae S288C TAF6, TAF2; Schizosaccharomyces pombe 972h- taf7, taf2, taf6, taf8; Xenopus tropicalis taf8
  Complex (TBP/TBP-associated factors) = complex of TBP-associated factors, TBP
Followed by: step 11

(4) Heterodimer association
Equation: Complex (TFIIE_beta/TFIIE_beta) + Complex (TFIIEalpha/TFIIEalpha) -> TFIIE
Where:
  Complex (TFIIE_beta/TFIIE_beta) = complex of 2 TFIIEbeta
  TFIIEbeta: family of Anopheles gambiae 1276084; Caenorhabditis elegans gtf-2E2; Canis lupus familiaris GTF2E2; Drosophila melanogaster TfIIEbeta; Mus musculus Gtf2e2; Saccharomyces cerevisiae S288C TFA2; Schizosaccharomyces pombe 972h- tfa2
  Complex (TFIIEalpha/TFIIEalpha) = complex of 2 TFIIEalpha
  TFIIEalpha: family of Homo sapiens GTF2E1; Caenorhabditis elegans gtf-2E1; Canis lupus familiaris LOC119864634; Drosophila melanogaster TfIIEalpha; Macaca mulatta GTF2E1; Mus musculus Gtf2e1; Pan troglodytes GTF2E1; Rattus norvegicus Gtf2e1
  TFIIE: family of Homo sapiens GTF2E2, GTF2E1; Anopheles gambiae 1276084, 1276961; Caenorhabditis elegans gtf-2E2; Canis lupus familiaris LOC119864634, GTF2E2; Drosophila melanogaster TfIIEbeta, TfIIEalpha; Macaca mulatta GTF2E1, GTF2E2; Monodelphis domestica GTF2E2; Mus musculus Gtf2e2, Gtf2e1; Pan troglodytes GTF2E1, GTF2E2; Rattus norvegicus Gtf2e1, Gtf2e2; Saccharomyces cerevisiae S288C TFA2; Schizosaccharomyces pombe 972h- tfa2
Followed by: step 5

(5) Heterodimer association
Equation: TFIIE + Complex (TBP-associated factors/TBP/ TATA box Promoter/TFIIB/ TFIIA complex) + TFIIH complex + Complex (TFIIF/RNA Polymerase II) -> Complex (TATA box Promoter/TBP/ TBP-associated factors/TFIIA complex/ TFIIH complex/TFIIB/ RNA Polymerase II/TFIIF/ TFIIE)
Where:
  Complex (TBP-associated factors/TBP/ TATA box Promoter/TFIIB/ TFIIA complex) = complex of TBP, TATA box Promoter (DNA), TBP-associated factors, TFIIB, TFIIA complex
  TFIIB: family of Homo sapiens GTF2B, BRF1, CFAP20, BRF2; Anopheles gambiae 1279068, 1274077, 1271351; Arabidopsis thaliana BRP4, TFIIB1, TFIIB2, BRF1, PBRP2, PBRP1, At4g10680, BRF2; Batrachochytrium dendrobatidis JAM81 BATDEDRAFT_32931; Bos taurus CFAP20, GTF2B; Branchiostoma floridae LOC118417779; Caenorhabditis elegans brf-1, ttb-1; Candida albicans SC5314 TDS4; Canis lupus familiaris CFAP20, GTF2B; Danio rerio brf1a, gtf2b, brf2, cfap20, brf1b; Drosophila melanogaster Bug22, Brf, TfIIB; Gallus gallus CFAP20; Halobacterium salinarum NRC-1 tfbF, tfbB, tfbD, tfbC; Ixodes scapularis Bug22; Macaca mulatta BRF2, CFAP20, GTF2B; Methanocaldococcus jannaschii DSM 2661 tfb; Methanosarcina acetivorans C2A tfb; Monodelphis domestica CFAP20, GTF2B; Mus musculus Gtf2b, Cfap20, Brf2, Brf1; Nematostella vectensis NEMVEDRAFT_v1g190658; Neurospora crassa OR74A NCU04523, NCU07289; Oryza sativa Japonica Group TFIIB; Pan troglodytes BRF2, GTF2B, BRF1, CFAP20; Pyrobaculum aerophilum str. IM2 tfb; Rattus norvegicus Brf2, Gtf2b; Saccharolobus solfataricus P2 tfbA, tfbB; Saccharomyces cerevisiae S288C SUA7, BRF1; Schizosaccharomyces pombe 972h- brf1, sua7; Strongylocentrotus purpuratus LOC592540; Thermococcus kodakarensis KOD1 tfb2, tfb1
  TFIIA complex: family of Homo sapiens GTF2A1, GTF2A2, GTF2A1L; Anopheles gambiae 1274516; Arabidopsis thaliana AT1G07470, MNC17.14; Bos taurus GTF2A2; Caenorhabditis elegans gtf-2A2, B0336.13; Danio rerio gtf2a2; Drosophila melanogaster TfIIA-S-2, TfIIA-L; Gallus gallus GTF2A1; Macaca mulatta GTF2A1, A0A1D5Q9P6; Monodelphis domestica GTF2A1; Mus musculus Gtf2a2, Gtf2a1l, Gtf2a1; Neurospora crassa OR74A NCU02615, NCU09748; Ornithorhynchus anatinus GTF2A1; Oryza sativa Japonica Group TFIIAy; Pan troglodytes GTF2A1, GTF2A2; Rattus norvegicus Gtf2a2, Gtf2a1, Gtf2a1l; Saccharomyces cerevisiae S288C TOA2, TOA1; Schizosaccharomyces pombe 972h- toa1, toa2; Xenopus tropicalis gtf2a2
  TFIIH complex: family of Homo sapiens GTF2H4, GTF2H1, GTF2H3; Bos taurus GTF2H4, GTF2H1, GTF2H3; Canis lupus familiaris GTF2H1; Dictyostelium discoideum gtf2h3; Macaca mulatta GTF2H4; Monodelphis domestica GTF2H4, GTF2H1; Mus musculus Gtf2h1, Gtf2h3, Gtf2h4; Neurospora crassa OR74A tcf-29; Pan troglodytes GTF2H3, GTF2H1, GTF2H4; Rattus norvegicus Gtf2h3, Gtf2h1; Saccharomyces cerevisiae S288C TFB4, TFB2; Schizosaccharomyces pombe 972h- tfb2
  Complex (TATA box Promoter/TBP/ TBP-associated factors/TFIIA complex/ TFIIH complex/TFIIB/ RNA Polymerase II/TFIIF/ TFIIE) = complex of TFIIA complex, TFIIF, TATA box Promoter (DNA), TBP, TFIIB, RNA Polymerase II, TFIIH complex, TFIIE, TBP-associated factors
Followed by: step 6

(6) State transition
Equation: Complex (TATA box Promoter/TBP/ TBP-associated factors/TFIIA complex/ TFIIH complex/TFIIB/ RNA Polymerase II/TFIIF/ TFIIE) + ATP -> TFIIE + Complex (TATA box Promoter/RNA Polymerase II/ TFIIF/TBP/ TBP-associated factors/TFIIH complex/ TFIIA complex/TFIIB) + ADP
Where:
  Complex (TATA box Promoter/RNA Polymerase II/ TFIIF/TBP/ TBP-associated factors/TFIIH complex/ TFIIA complex/TFIIB) = complex of TFIIA complex, TBP, TFIIH complex, TFIIF, TFIIB, TBP-associated factors, RNA Polymerase II {active}, TATA box Promoter (DNA)
Followed by: step 5, step 7

(7) State transition
Equation: Complex (TATA box Promoter/RNA Polymerase II/ TFIIF/TBP/ TBP-associated factors/TFIIH complex/ TFIIA complex/TFIIB) -> TFIIB + TFIIA complex + TFIIH complex + transcription complex
Where:
  transcription complex = complex of RNA Polymerase II {active}, Complex (TBP-associated factors/TBP), TATA box Promoter gene
  Complex (TBP-associated factors/TBP) = complex of TBP-associated factors, TBP
Followed by: step 5, step 11, step 12, step 8

(8) State transition
Equation: CTP + GTP + transcription complex + UTP + ATP -> transcription elongation complex
Where:
  transcription elongation complex = complex of elongating mRNA, RNA Polymerase II {active}, TATA box Promoter gene, Complex (TBP/TBP-associated factors)
Followed by: step 9

(9) State transition
Equation: TTF2 + transcription elongation complex -> transcription new RNA complex
Where:
  TTF2: family of Homo sapiens TTF1, MTERF2; Macaca mulatta MTERF2; Mus musculus Ttf1, Mterf1b, Mterf1a; Pan troglodytes TTF1, MTERF2; Rattus norvegicus Mterf1
  transcription new RNA complex = complex of TATA box Promoter gene termination, RNA, TTF2, Complex (TBP/TBP-associated factors), RNA Polymerase II {active}
Followed by: step 10

(10) State transition
Equation: transcription new RNA complex -> TTF2 + Complex (TBP/TBP-associated factors) + mRNA + RNA Polymerase II {active} + TATA box Promoter gene termination
Followed by: step 11, step 9

(11) Heterodimer association
Equation: TFIIA complex + Complex (TBP/TBP-associated factors) + TATA box Promoter (DNA) -> Complex (TBP-associated factors/TBP/ TATA box Promoter/TFIIA complex)
Where:
  Complex (TBP-associated factors/TBP/ TATA box Promoter/TFIIA complex) = complex of TFIIA complex, TBP, TATA box Promoter (DNA), TBP-associated factors
Followed by: step 12

(12) State transition
Equation: TFIIB + Complex (TBP-associated factors/TBP/ TATA box Promoter/TFIIA complex) -> Complex (TBP-associated factors/TBP/ TATA box Promoter/TFIIB/ TFIIA complex)
Followed by: step 5

Genes (30): BRF1, BRF2, CFAP20, GTF2A1, GTF2A1L, GTF2A2, GTF2B, GTF2E1, GTF2E2, GTF2F1, GTF2F2, GTF2H1, GTF2H3, GTF2H4, MTERF2, POLR2C, POLR2F, POLR2H, TAF11, TAF12, TAF1C, TAF2, TAF4, TAF6, TAF7, TAF8, TAF9, TAF9B, TBPL1, TTF1

Pathway: General transcription regulation
PANTHER Pathway P00023

General Transcription Factors for RNA Polymerase II. This pathway focus on the synthesis of messenger RNA in eukaryotic cells in the nucleus.
Medline=10364255
Medline=14963331
Medline=1876184
Medline=1956398
OMIM=189972
PMID: 10364255
PMID: 14963331
PMID: 1876184
PMID: 1956398